Cobalamin regulon
Enterobacter sp. 638, RegPrecise 3

Biological process: Cobalamin biosynthesis
Effector: Adenosylcobalamin
Regulator family: RF00174
Regulog: Cobalamin - Enterobacteriales
Regulator type: RNA regulatory element
Size: 2 genes in 1 operons
Method: comparative genomics reconstruction; positions are relative to the first gene's start codon

Regulated operons:
Operon btuB-murI
  Element: ATTGTAGCATTCTGT... at -243 (score 88)
  btuB (Ent638_4020): Outer membrane vitamin B12 receptor BtuB
  murI (Ent638_4019): Glutamate racemase (EC 5.1.1.3)
